Nitric oxide (NO)-sensitive (soluble) guanylyl cyclase
Class: catalytic receptor

Members:
1. Guanylyl cyclase, α1β1, subunit Guanylyl cyclase α1 subunit|Guanylyl cyclase β1 subunit
2. Guanylyl cyclase, α2β1, subunit Guanylyl cyclase α2 subunit|Guanylyl cyclase β1 subunit
3. Guanylyl cyclase α1 subunit: GUCY1A1 (guanylate cyclase 1 soluble subunit alpha 1)
4. Guanylyl cyclase α2 subunit: GUCY1A2 (guanylate cyclase 1 soluble subunit alpha 2)
5. Guanylyl cyclase β1 subunit: GUCY1B1 (guanylate cyclase 1 soluble subunit beta 1)
6. Guanylyl cyclase β2 subunit: GUCY1B2 (guanylate cyclase 1 soluble subunit beta 2 (pseudogene))